Organism: Listeria monocytogenes serotype 4b (strain CLIP80459)

Sub-pathway: 7,8-dihydroneopterin triphosphate from GTP
Step 1 of 1: GTP cyclohydrolase 1, gene folE (Lm4b_01950), UniProt C1KWN3, EC 3.5.4.16
  GTP + H2O = 7,8-dihydroneopterin 3'-triphosphate + formate + H(+) [RHEA:17473]
  Evidence for the pathway: by sequence model

Pathway: 7,8-dihydroneopterin triphosphate biosynthesis (cofactor biosynthesis) in Listeria monocytogenes serotype 4b (strain CLIP80459).
